# ATP:4-hydroxytryptamine 4-phosphotransferase
KEGG reaction R11933

Equation
ATP + 4-Hydroxytryptamine <=> ADP + Norbaeocystin

Compounds
* ATP (C00002, C10H16N5O13P3)
* ADP (C00008, C10H15N5O10P2)
* 4-Hydroxytryptamine (C21762, C10H12N2O)
* Norbaeocystin (C21778, C10H13N2O4P)

Substrate-product pairs
* ATP / ADP (RC00002)
* 4-Hydroxytryptamine / Norbaeocystin (RC00151)

Pathways
* Indole alkaloid biosynthesis (map00901)
* Metabolic pathways (map01100)
* Biosynthesis of secondary metabolites (map01110)

Modules
* Psilocybin biosynthesis, tryptophan => psilocybin (M00962)

Enzymes
* 4-hydroxytryptamine kinase (EC 2.7.1.222)

Orthologs
* 4-hydroxytryptamine kinase (PSIK, K22435)

Cross-references
* RHEA: 55567
